A biochemical reaction

[Equation]
3-Deoxy-D-manno-octulosonate <=> Pyruvate + D-Arabinose

[Compounds]
  Pyruvate (C00022, C3H4O3)
  D-Arabinose (C00216, C5H10O5)
  3-Deoxy-D-manno-octulosonate (C01187, C8H14O8)

[Substrate-product pairs]
  Pyruvate / 3-Deoxy-D-manno-octulosonate (RC00307)
  D-Arabinose / 3-Deoxy-D-manno-octulosonate (RC00551)

The reaction described above: 3-deoxy-D-manno-octulosonate D-arabinose-lyase (pyruvate-forming)
KEGG reaction R01576

[Enzymes]
  3-deoxy-D-manno-octulosonate aldolase (EC 4.1.2.23)

[Cross-references]
  RHEA: 23343
